Kinetic measurements of one enzymatic reaction
Pseudomonas aeruginosa: diaminobutyrate---2-oxoglutarate transaminase (EC 2.6.1.76), pvdH (Q9I168). Source: Functional characterization of an aminotransferase required for pyoverdine siderophore biosynthesis in Pseudomonas aeruginosa PAO1 (PMID 15317763).
  reverse direction; rate law Ping Pong Bi Bi; recombinant; pH 7.5, 25 °C; kcat/Km(2-Oxoglutarate) 7610 M^-1 s^-1, Km(L-2,4-Diaminobutanoate) 0.00026 ± 7.6e-06 M, concentration(unknown compound) 0.00029 to 0.0033 mg/ml, kcat/Km(L-2,4-Diaminobutanoate) 5340 M^-1 s^-1, concentration(2-Oxoglutarate) 0.0001 to 0.001 M, concentration(L-2,4-Diaminobutanoate) 5e-05 to 0.001 M, kcat 1.39 ± 0.032 s^-1, Km(2-Oxoglutarate) 0.00018 ± 7.5e-06 M

Reaction: L-Glutamate + L-Aspartate 4-semialdehyde <-> 2-Oxoglutarate + L-2,4-Diaminobutanoate (SABIO-RK)
Pathways: 2-Oxocarboxylic acid metabolism; Biosynthesis of amino acids; Glycine, Serine and Threonine metabolism; Metabolic pathways; Microbial metabolism in diverse environments
KEGG Reaction: R06977
MetaNetX Reaction: MNXR97074
Rhea Reaction: 11163
MetaCyc Reaction: R101-RXN